butanal + NAD(+) + H2O = butanoate + NADH + 2 H(+)
Rhea reaction RHEA:69088

Participants:
- butanal: CHEBI:15743; formula C4H8O, charge 0; SMILES CCCC=O
- NAD(+) [NAD(1−)]: CHEBI:57540; formula C21H26N7O14P2, charge -1; SMILES NC(=O)c1ccc[n+]([C@@H]2O[C@H](COP(=O)([O-])OP(=O)([O-])OC[C@H]3O[C@@H](n4cnc5c(N)ncnc54)[C@H](O)[C@@H]3O)[C@@H](O)[C@H]2O)c1
- H2O [water]: CHEBI:15377; formula H2O, charge 0; SMILES O
- butanoate [butyrate]: CHEBI:17968; formula C4H7O2, charge -1; SMILES CCCC(=O)[O-]
- NADH [NADH(2−)]: CHEBI:57945; formula C21H27N7O14P2, charge -2; SMILES NC(=O)C1=CN([C@@H]2O[C@H](COP(=O)([O-])OP(=O)([O-])OC[C@H]3O[C@@H](n4cnc5c(N)ncnc54)[C@H](O)[C@@H]3O)[C@@H](O)[C@H]2O)C=CC1
- 2 x H(+) [hydron]: CHEBI:15378; formula H, charge 1; SMILES [H+]
Reaction SMILES (left to right): [H]C(=O)CCC.NC(=O)C1=CC=C[N+]([C@@H]2O[C@H](COP(=O)([O-])OP(=O)([O-])OC[C@H]3O[C@@H](N4C=NC5=C4N=CN=C5N)[C@H](O)[C@@H]3O)[C@@H](O)[C@H]2O)=C1.[H]O[H]>>CCCC(=O)[O-].NC(=O)C1=CN([C@@H]2O[C@H](COP(=O)([O-])OP(=O)([O-])OC[C@H]3O[C@@H](N4C=NC5=C4N=CN=C5N)[C@H](O)[C@@H]3O)[C@@H](O)[C@H]2O)C=CC1.[H+].[H+]
Status: approved, chemically balanced.
Gene Ontology function: GO:0004029 aldehyde dehydrogenase (NAD+) activity
Specific form of: an aldehyde + NAD(+) + H2O = a carboxylate + NADH + 2 H(+) (RHEA:16185)

Enzymes curated in Swiss-Prot (22 proteins, 14 organisms):
- Escherichia coli (strain K12): puuC, Gamma-glutamyl-gamma-aminobutyraldehyde dehydrogenase (P23883; experimental; PMID:18668238)
- Homo sapiens (Human): ALDH1A1, Aldehyde dehydrogenase 1A1 (P00352; physiological direction left-to-right; experimental; PMID:36966166); ALDH3A1, Aldehyde dehydrogenase 3A1 (P30838; physiological direction left-to-right; experimental; PMID:36966166); ALDH9A1, 4-trimethylaminobutyraldehyde dehydrogenase (P49189; experimental; PMID:1799975)
- Bos taurus (Bovine): ALDH3A1, Aldehyde dehydrogenase 3A1 (P30907; physiological direction left-to-right; by similarity); ALDH1A1, Aldehyde dehydrogenase 1A1 (P48644; physiological direction left-to-right; by similarity); ALDH9A1, 4-trimethylaminobutyraldehyde dehydrogenase (Q2KJH9; by similarity)
- Canis lupus familiaris (Dog) (Canis familiaris): ALDH3A1, Aldehyde dehydrogenase 3A1 (A3RF36; physiological direction left-to-right; by similarity)
- Equus caballus (Horse): ALDH1A1, Aldehyde dehydrogenase 1A1 (P15437; physiological direction left-to-right; by similarity)
- Gallus gallus (Chicken): ALDH1A1, Aldehyde dehydrogenase 1A1 (P27463; physiological direction left-to-right; by similarity)
- Macaca fascicularis (Crab-eating macaque) (Cynomolgus monkey): ALDH1A1, Aldehyde dehydrogenase 1A1 (Q8HYE4; physiological direction left-to-right; by similarity)
- Mesocricetus auratus (Golden hamster): ALDH1A1, Aldehyde dehydrogenase 1A1 (P86886; physiological direction left-to-right; by similarity)
- Mus musculus (Mouse): Aldh1a1, Aldehyde dehydrogenase 1A1 (P24549; physiological direction left-to-right; by similarity); Aldh3a1, Aldehyde dehydrogenase 3A1 (P47739; physiological direction left-to-right; by similarity); Aldh9a1, 4-trimethylaminobutyraldehyde dehydrogenase (Q9JLJ2; by similarity)
- Oryctolagus cuniculus (Rabbit): ALDH1A1, Aldehyde dehydrogenase 1A1 (Q8MI17; physiological direction left-to-right; by similarity)
- Ovis aries (Sheep): ALDH1A1, Aldehyde dehydrogenase 1A1 (P51977; physiological direction left-to-right; by similarity)
- Pongo abelii (Sumatran orangutan) (Pongo pygmaeus abelii): ALDH9A1, 4-trimethylaminobutyraldehyde dehydrogenase (Q5R8A4; by similarity)
- Rattus norvegicus (Rat): Aldh3a1, Aldehyde dehydrogenase 3A1 (P11883; physiological direction left-to-right; by similarity); Aldh1a1, Aldehyde dehydrogenase 1A1 (P51647; physiological direction left-to-right; by similarity); Aldh9a1, 4-trimethylaminobutyraldehyde dehydrogenase (Q9JLJ3; by similarity)
- Sus scrofa (Pig): ALDH9A1, 4-trimethylaminobutyraldehyde dehydrogenase (Q29228; by similarity)

Literature: PMID:10702312, PMID:2071588, PMID:18668238
